Compound: 4-Methoxyamphetamine
KEGG compound C22811
Also called: 4-Methoxy-alpha-methylphenethylamine; PMA

Properties
Formula: C10H15NO
Exact mass: 165.1154
Mol weight: 165.23

Classification
Narcotics and psychotropics in Japan [br08308.html] > Narcotics by Cabinet Order Article 1 (163 substances)

Cross-references
CAS: 64-13-1
PubChem: 497620166
